Relations of Homo sapiens sapropterin in HumanCyc, through Pathway Commons
Pathway Commons derived these pairs by rule from the database's reactions. Any PMIDs belong to those reactions, and may not test the pair.

sapropterin is used to produce (6R)-L-erythro-6,7-dihydrobiopterin; (R)-dyspropterin.